Reaction: S-adenosyl-L-homocysteine + H(+) + a 5-methylcytosine in DNA = S-adenosyl-L-methionine + DNA-Cytosines
Mass and charge balanced.

The same reaction in each source database:
- ModelSEED: S-Adenosyl-L-methionine + DNA-Cytosines = S-Adenosyl-homocysteine + H+ + 5-Methylcytosine-DNA

Names: DNA (cytosine-5-)-methyltransferase; DNA 5-cytosine methylase; DNA cytosine c5 methylase; DNA cytosine methylase; DNA methylase; DNA methylase (ambiguous); DNA methyltransferase; DNA methyltransferase (ambiguous); DNA transmethylase; DNA transmethylase (ambiguous); DNA-CYTOSINE-5--METHYLTRANSFERASE-RXN.c; DNA-cytosine 5-methylase; DNA-cytosine methyltransferase; EcoRI methylase; HpaII methylase; HpaII' methylase; M.BsuRIa; M.BsuRIb; S-adenosyl-L-methionine:DNA (cytosine-5-)-methyltransferase; Type II DNA methylase; cytosine 5-methyltransferase; cytosine DNA methylase; cytosine DNA methyltransferase; cytosine-specific DNA methyltransferase; deoxyribonucleate methylase; deoxyribonucleate methylase (ambiguous); deoxyribonucleate methyltransferase; deoxyribonucleate methyltransferase (ambiguous); deoxyribonucleic (cytosine-5-)-methyltransferase; deoxyribonucleic acid (cytosine-5-)-methyltransferase; deoxyribonucleic acid methylase; deoxyribonucleic acid methylase (ambiguous); deoxyribonucleic acid methyltransferase; deoxyribonucleic acid methyltransferase (ambiguous); deoxyribonucleic acid modification methylase; deoxyribonucleic acid modification methylase (ambiguous); deoxyribonucleic methylase; deoxyribonucleic methylase (ambiguous); methylphosphotriester-DNA methyltransferase; methylphosphotriester-DNA methyltransferase (ambiguous)
EC numbers: 2.1.1.37 (DNA (cytosine-5-)-methyltransferase)
Source identifiers: ModelSEED rxn19631, ModelSEED rxn38088
MetaNetX MNXR175411
